1-(13Z-docosenoyl)-2-(9Z,12Z,15Z-octadecatrienoyl)-sn-glycero-3-phosphocholine (cpd25218) in ModelSEED biochemistry

formula C48H88NO8P, charge 0, mass 837.0; SMILES CC/C=C\C/C=C\C/C=C\CCCCCCCC(=O)O[C@H](COC(=O)CCCCCCCCCCC/C=C\CCCCCCCC)COP(=O)([O-])OCC[N+](C)(C)C; InChIKey FHUAYOMRHXZKHT-JUGJLYODSA-N

Synonyms: 1-22:1-2-18:3-phosphatidylcholine; 22:1-18:3-PC; phosphatidylcholine (1-22:1-2-18:3)

MetaCyc CPD-8381

Formed in:
- H2O [inside] + ATP [inside] + 1-(13Z-docosenoyl)-2-(9Z,12Z,15Z-octadecatrienoyl)-sn-glycero-3-phosphocholine [inside] => ADP [inside] + Phosphate [inside] + H+ [inside] + 1-(13Z-docosenoyl)-2-(9Z,12Z,15Z-octadecatrienoyl)-sn-glycero-3-phosphocholine [outside] (rxn18309, EC 3.6.3.1)